Reaction: docosanal + NADP(+) + H2O = (4Z,7Z,10Z,13Z,16Z,19Z)-docosahexaenoate + NADPH
Not balanced or not checked.
Compounds:
- docosanal (MNXM17381; metacycM:CPD-7879), C22H44O, charge 0, SMILES CCCCCCCCCCCCCCCCCCCCCC=O
- NADP(+) (MNXM5; chebi:58349), C21H25N7O17P3, charge -3, SMILES NC(=O)C1=CC=C[N+]([C@@H]2O[C@H](COP(=O)([O-])OP(=O)([O-])OC[C@H]3O[C@@H](N4C=NC5=C4N=CN=C5N)[C@H](OP(=O)([O-])[O-])[C@@H]3O)[C@@H](O)[C@H]2O)=C1
- H2O (WATER; mnx:WATER), H2O, charge 0, SMILES [H]O[H]
- (4Z,7Z,10Z,13Z,16Z,19Z)-docosahexaenoate (MNXM7161; chebi:77016), C22H31O2, charge -1, SMILES CC/C=C\C/C=C\C/C=C\C/C=C\C/C=C\C/C=C\CCC(=O)[O-]
- NADPH (MNXM738702; chebi:57783), C21H26N7O17P3, charge -4, SMILES NC(=O)C1=CN([C@@H]2O[C@H](COP(=O)([O-])OP(=O)([O-])OC[C@H]3O[C@@H](N4C=NC5=C4N=CN=C5N)[C@H](OP(=O)([O-])[O-])[C@@H]3O)[C@@H](O)[C@H]2O)C=CC1

The same reaction in each source database:
- ModelSEED: H2O + NADP + docosanal = NADPH + 14 H+ + Docosahexaenoic acid

Names: aldehyde dehydrogenase [NAD(P)+]; ALDEHYDE-DEHYDROGENASE-NADORNOP+-RXN.c.metaexp.CPD-10244_CPD-7879_NADP_NADPH; ALDH; aldehyde:NAD(P)+ oxidoreductase; aldehyde dehydrogenase [NAD(P)(+)]
EC numbers: 1.2.1.5 (aldehyde dehydrogenase [NAD(P)(+)])
Source identifiers: ModelSEED rxn36406
MetaNetX MNXR181723
